Pathway figure: Upstream pathway of dendrobine synthesis, depicting the MVA and MEP pathways that generate the C5 precursors IPP and DMAPP, which are subsequently condensed to form FPP
Paper: Research Progress on the Alkaloids of Dendrobium nobile: Substantiation, Key Components, Pharmacological Activity, and Biosynthetic Pathways. Changli Yang, et al. Curr Issues Mol Biol. 2026 Jun;48(6). PMC13298300, F3
Candidate Homo sapiens genes, from OCR of the figure and alias matching: GPS1

Caption: (A) Upstream pathway of dendrobine synthesis, depicting the MVA and MEP pathways that generate the C5 precursors IPP and DMAPP, which are subsequently condensed to form FPP. (B) Downstream pathway of dendrobine synthesis, illustrating potential skeletal structures and hypothesized intermediates derived from FPP via cyclization, oxidation, amination and methylation to produce dendrobine and related alkaloids. (C) Candidate genes involved in skeleton formation and post-modification were identified from genomic and transcriptomic data of D. nobile, including TPSs, cytochrome P450s, aminotransferases, methyltransferases and transcription factors, all of which participate in this biosynthetic process [36]
